TRNA modification in Pseudomonas putida (strain ATCC 700007 / DSM 6899 / JCM 31910 / BCRC 17059 / LMG 24140 / F1)

Class: tRNA modification

Member: tRNA-cytidine(32) 2-sulfurtransferase, gene ttcA (Pput_4076), UniProt A5W7U0, EC 2.8.1.-
  cytidine(32) in tRNA + S-sulfanyl-L-cysteinyl-[cysteine desulfurase] + AH2 + ATP => 2-thiocytidine(32) in tRNA + L-cysteinyl-[cysteine desulfurase] + A + AMP + diphosphate + H(+) [RHEA:57048]
  Cofactors: Mg(2+), [4Fe-4S] cluster
  Location: Cytoplasm
  Evidence for the pathway: by sequence model
